Receptor: A0A2R8YE73
Organism: Homo sapiens

Ligands in cell-cell communication lists:
- IL13 (Interleukin-13): listed by OmniPath ligrecextra